Caption: Model for the Receptor Complex and Its Interaction with the Polypeptide CLV3.A model for the receptor complex and its interaction with the polypeptide CLV3, which regulates the balance of cell proliferation and organ formation in the shoot and flower meristems of Arabidopsis. Upon binding of CLV3 to the CLV1-CLV2 receptor complex, the protein kinase domain becomes activated, leading to the autophosphorylation of CLV1 and subsequent signaling pathway events. (Adapted from .) s-s, disulfide bonds; P, phosphorylation.
Paper: Polypeptide Hormones. Clarence A. Ryan, et al. Plant Cell. 2002;14(Suppl):s251-s264. PMC151259, F5
Pathway figure: Polypeptide Hormones
